Nfkb1: innate immunity interactions
Curated in InnateDB. Organism: Mus musculus.

Bcl3 physically associates with Nfkb1 (physical association). pull down, epithelial cell, embryonic kidney cell line, PMID 24459141
Nfkb1 physically associates with Nfkb1 (physical association). anti tag coimmunoprecipitation, epithelial cell, embryonic kidney cell line, PMID 24459141